# E-cadherin-negative cells from established lines
Organism: Homo sapiens
Source: UniProt tissue, tissue

Members (2):
1. SMARCA4, ZEB1